1-(9Z-hexadecenoyl)-2-(9Z,12Z,15Z-octadecatrienoyl)-sn-glycero-3-phospho-(1'-myo-inositol) (cpd25173) in ModelSEED biochemistry

formula C43H74O13P, charge -1, mass 830.0; SMILES CC/C=C\C/C=C\C/C=C\CCCCCCCC(=O)O[C@H](COC(=O)CCCCCCC/C=C\CCCCCC)COP(=O)([O-])O[C@@H]1[C@H](O)[C@H](O)[C@@H](O)[C@H](O)[C@H]1O; InChIKey UCRVYUGOFYNFFW-JKAMUUGMSA-M

Synonyms: 1-16:1-2-18:3-phosphatidylinositol; 16:1-18:3-PI

MetaCyc CPD-8323

Formed in:
- H2O [inside] + ATP [inside] + 1-(9Z-hexadecenoyl)-2-(9Z,12Z,15Z-octadecatrienoyl)-sn-glycero-3-phospho-(1'-myo-inositol) [inside] => ADP [inside] + Phosphate [inside] + H+ [inside] + 1-(9Z-hexadecenoyl)-2-(9Z,12Z,15Z-octadecatrienoyl)-sn-glycero-3-phospho-(1'-myo-inositol) [outside] (rxn18260, EC 3.6.3.1)